Amtolmetin guacil (INN)
KEGG drug D07453
Also called: Artromed (TN)

[Properties]
* Formula: C24H24N2O5
* Exact mass: 420.1685
* Mol weight: 420.46

[Efficacy]
* Analgesic, Anti-inflammatory, Antipyretic, COX inhibitor

[Targets]
* PTGS1 (COX1)
* PTGS2 (COX2)

[Pathways of the targets]
* Arachidonic acid metabolism (hsa00590)

[Interactions]
* Drug interaction

[Class]
* Anti-inflammatory
* DG01504  Nonsteroidal anti-inflammatory drug (NSAID)
* DG01906  Anti-inflammatory drug, acetic acid derivatives

[Classification]
* Drug groups > Anti-inflammatory > DG01504  Nonsteroidal anti-inflammatory drug (NSAID) > DG01906  Anti-inflammatory drug, acetic acid derivatives
* Target-based classification of drugs > Enzymes > Oxidoreductases (EC1) > Prostaglandin synthase > PTGS1 (COX1)
* Target-based classification of drugs > Enzymes > Oxidoreductases (EC1) > Prostaglandin synthase > PTGS2 (COX2)

[Comment]
* Nonsteroidal anti-inflammatory drug (NSAID)

[Cross-references]
* CAS: 87344-06-7
* PubChem: 51091784
* LigandBox: D07453
* NIKKAJI: J428.389I
